Curated chemical-gene interactions, Comparative Toxicogenomics Database
Organism: Homo sapiens

The compound results in increased expression of mRNA:
- CDH1, CTNNB1 (PMID 33561518)

The compound results in increased expression of protein:
- CDH1, CTNNB1 (PMID 33561518)

Interactions in context:
- [the compound affects the activity of ABCB1 protein] which results in increased abundance of Daunorubicin (PMID 18204840)

Effects on cell and tissue processes:
- the compound results in increased heterotypic cell-cell adhesion, in Intestines, Epithelial Cells, Cell Line (PMID 33561518)

Compound: sesamin (MeSH C054125)
